Compound: Anisotropine methylbromide
KEGG compound C06830
Also called: Methyloctatropine bromide

## Properties
* Formula: C17H32NO2. Br
* Exact mass: 361.1616
* Mol weight: 362.3455

## Comment
* Same as: D00232

## Cross-references
* CAS: 80-50-2
* PubChem: 9048
* ChEBI: 2739
* NIKKAJI: J243.983B
